UBE2D4 (Homo sapiens): relations recorded in Comparative Toxicogenomics Database
Pathway Commons computed the links between genes from records about chemicals. Many just mean that two genes share a chemical or a treatment in the cited papers.

UBE2D4 has its expression controlled by INS [PMID 28628672].
UBE2D4 is affected by (-)-epigallocatechin 3-gallate [PMID 22079256]; 17beta-estradiol [PMID 20823114]; 3-isobutyl-1-methyl-7H-xanthine [PMID 28628672]; CGP 52608 [PMID 28238834]; Delta(9)-tetrahydrocannabinol [PMID 29691375]; N(alpha)-methyl-L-tryptophan [PMID 31054353]; aflatoxin B1 [PMID 27153756]; amphotericin B [PMID 28534445]; bisphenol A [PMID 25047013, 28628672]; bucladesine [PMID 20823114]; cadmium atom [PMID 21467746, 23095357, 24376830, 35301059]; carbamazepine [PMID 25979313]; cisplatin [PMID 27392435]; dexamethasone [PMID 28628672]; dicrotophos [PMID 28302478]; diethylstilbestrol [PMID 36621641]; doxorubicin [PMID 29803840]; hydroquinone O-beta-D-glucopyranoside [PMID 17103032]; indometacin [PMID 28628672]; ketoconazole [PMID 36621641]; kojic acid [PMID 16595896]; medroxyprogesterone acetate [PMID 20823114]; paracetamol [PMID 26690555]; potassium chromate [PMID 22079256]; sertraline [PMID 24865413].
UBE2D4 is affected by silicon dioxide [PMID 25351596, 25895662]; sodium arsenite [PMID 25879800]; sunitinib [PMID 31533062]; thapsigargin [PMID 22378314]; tunicamycin [PMID 22378314].
UBE2D4 is in a complex with RORA.